ESR1-MDM2-TP53 complex
Homo sapiens, CORUM

The authors demonstrated that ER-alpha protects p53 from being deactivated by hdm2 in a Luc reporter assay.

Synonyms: Er-alpha-p53-hdm2 complex
Functions: enzyme regulator activity; regulation of catalytic activity
Cell line: breast cancer cells, HeLa cells
Purification: pull down
Reference: PMID 10766163

Subunits (3):
- TP53 (tumor protein p53): Cellular tumor antigen p53
- MDM2 (MDM2 proto-oncogene): E3 ubiquitin-protein ligase Mdm2
- ESR1 (estrogen receptor 1): Estrogen receptor
